The role of FoxO4 in phenotypic modulation of SMCs in response to cytokine and growth factor signals
FoxO4 Regulates Tumor Necrosis Factor Alpha-Directed Smooth Muscle Cell Migration by Activating Matrix Metalloproteinase 9 Gene Transcription . Hao Li, et al. Mol Cell Biol. 2007 Apr;27(7):2676-2686. PMC1899894, F7

A model of the role of FoxO4 in phenotypic modulation of SMCs in response to cytokine and growth factor signals. During phenotypic modulation of SMCs in restenosis and atherosclerosis, nuclear FoxO4 is upregulated in response to TNF-α, which leads to suppression of myocardin-mediated smooth muscle (SM) differentiation, activation of MMP9 transcription, and promotion of SMC migration. The activity of FoxO4 is negatively regulated by Akt kinases through the PI3K-Akt signaling pathway.
